Relations of Homo sapiens FMO4 in Comparative Toxicogenomics Database, through Pathway Commons
Gene-to-gene relations here were derived automatically, often by joining two papers through a shared chemical. They need not mean that one gene acts on the other.

FMO4 has its expression controlled by INS [PMID 28628672].
FMO4 is affected by 3-isobutyl-1-methyl-7H-xanthine [PMID 28628672]; 4,4'-sulfonyldiphenol [PMID 28628672]; Heliotrine [PMID 26100227]; Senkirkine [PMID 26100227]; Zinc deficiency [PMID 12888634]; aflatoxin B1 [PMID 22100608, 27153756]; all-trans-retinoic acid [PMID 33167477]; benzo[a]pyrene [PMID 27901495, 32234424]; bisphenol A [PMID 28628672]; calcitriol [PMID 21592394]; cisplatin [PMID 27392435]; cyclosporin A [PMID 20106945, 27989131]; cytarabine [PMID 21198554]; dexamethasone [PMID 28628672]; doxorubicin [PMID 29803840]; entinostat [PMID 27188386]; ethylparaben [PMID 37690743]; indometacin [PMID 28628672]; nickel atom [PMID 24768652, 25583101]; ozone [PMID 35430440]; paracetamol [PMID 21420995, 29067470]; perfluorononanoic acid [PMID 32588087]; propanal [PMID 26079696]; pyrrolizidine alkaloid [PMID 26100227]; senecionine [PMID 26100227].
FMO4 is affected by silicon dioxide [PMID 25895662]; sodium arsenite [PMID 28589171]; sunitinib [PMID 31533062]; testosterone [PMID 21592394]; valproic acid [PMID 24935251].